Organism: Aeromonas hydrophila subsp. hydrophila (strain ATCC 7966 / DSM 30187 / BCRC 13018 / CCUG 14551 / JCM 1027 / KCTC 2358 / NCIMB 9240 / NCTC 8049)

Sub-pathway: GMP from XMP (L-Gln route)
Step 1 of 1: GMP synthase [glutamine-hydrolyzing], gene guaA (AHA_1990), UniProt A0KJS0, EC 6.3.5.2
  XMP + L-glutamine + ATP + H2O = GMP + L-glutamate + AMP + diphosphate + 2 H(+) [RHEA:11680]
  Function: Catalyzes the synthesis of GMP from XMP.
  Evidence for the pathway: by sequence model

Pathway: GMP biosynthesis (purine metabolism) in Aeromonas hydrophila subsp. hydrophila (strain ATCC 7966 / DSM 30187 / BCRC 13018 / CCUG 14551 / JCM 1027 / KCTC 2358 / NCIMB 9240 / NCTC 8049).
